SynGO synapse annotation of Cntnap2
GO-CAM causal activity model. Organism: Mus musculus.
Rationale: Cultured cortical pyramidal neurons from Cntnap2-/- mice show decreases in dendritic spine density and GluA1 (AMPAR subunit) contents in spines (Figure 3) and an increased cytoplasmic aggregates containing GluA1 (Figure 4), suggesting that Cntnap2 promotes synaptic localization of GluA1. Figure 3 and 4 legends Fig. 3. Alterations in spine morphology and GluA1 content in spines in cultured cortical pyramidal neurons from Cntnap2-/- mice. (D) Quantification of average GluA1 cluster immunofluorescence intensity/area in spines and shaft. Fig. 4. Cytoplasmic aggregates containing GluA1 are present in Cntnap2-/- cortical pyramidal neurons. ..... (B) Quantification of the percent of cells containing GluA1 positive aggregates in the soma in wild-type and Cntnap2-/- neurons. 18/01/2021 Dnyanada: The paper demonstrates that Cntnap2 knock-out does not affect synapse formation, as measured by the number of PSD95-synapsin clusters (Figure 2). On the other hand, it shows that Cntnap2 knock-out results in a decrease in spine density, specifically a reduction in total GluA1 content in the spines (Figure 3) in mature synapses. Cntnap2 knock-out neurons also demonstrated the presence of large cellular aggregates of GluA1 (Figure 4) indicating the reduction in surface GluA1 receptors might be due to impaired trafficking. Based on this, the term "regulation of postsynaptic membrane neurotransmitter receptor levels" was chosen.. Experimental description: Methods; Cntnap2 Knockout Mice. The Cntnap2-/- mice were generated by Elior Peles (Weizmann Institute of Science).

Annotated activities:
1. activity of Cntnap2 [PMID 25918374]
   part of: regulation of postsynaptic membrane neurotransmitter receptor levels (occurs in glutamatergic synapse (part of hippocampal formation)) [PMID 25918374]

Gene products: Cntnap2